Automatic matches of the figure's words to Homo sapiens gene names (unchecked): USP21, USP2, OTULIN, OTUB1, PINK1, MFN2

Caption: (A) UB code. Types of ubiquitylation events on proteins can range from monoubiquitylation and multi-monoubiquitylation to polyubiquitylation involving multiple change linkage types and possibly including branched or mixed chain structures. Unanchored UB chains may also be present in cells.(B) UB-AQUA. Schematic depiction of major UB-AQUA peptides including the major diGLY peptides and previously detected sites of phosphorylation in UB. Several additional UB-AQUA peptides used for locus concentration determination are not shown. UB-AQUA peptides containing phosphorylation sites can be used to determine the stoichiometry of phosphorylation. The predominant pS65 peptide identified is a partial tryptic cleavage product (residues 55–72) rather than the full tryptic cleavage product (residues 64–72) due to the inhibitory effect of the phosphate near the trypsin-cutting site.(C) DUB restriction analysis or UbiCRest. Schematic depicting how linkage specific deubiquitylating enzymes can be used in vitro to analyze and determine the nature of the UB chains attached to targets.(D) Schematic of a model for the PINK1-PARKIN pathway. In this feed-forward model, PARKIN is recruited to mitochondria initially via its phosphorylation on S65 within its UBL by PINK1, which leads to its activation and increased ubiquitylation on outer membrane proteins. These newly synthesized chains are substrates for PINK1, which then lead to further PARKIN recruitment or retention of PARKIN, thereby promoting further ubiquitylation. Example of trends that can be quantitatively measured for p-S65 PARKIN, mitochondrial UB levels, and mitochondrial p-S65 UB are shown.
Paper: Quantifying Ubiquitin Signaling. Alban Ordureau, et al. Mol Cell. ;58(4):660-676. PMC4441763, F4
Pathway figure: Quantifying Ubiquitin Signaling
